Text mining of the figure suggests these Homo sapiens genes: RHO, CDC42, AKT1

Caption: Outline of the mevalonate pathway. Conversion of acetoacetyl-coenzyme A to HMG-CoA to mevalonic acid is regulated by HMG-CoA reductase, the rate-limiting step of cholesterol synthesis. Statins competitively inhibit HMG-CoA reductase. FPP and GGPP are the intermediate downstream products of mevalonic acid. FPP is involved in farnesylation of proteins and is inhibited by FTI. GGPP is involved in geranylgeranylation of proteins and is inhibited by GGTI.
Paper: Simvastatin Reduces Steroidogenesis by Inhibiting Cyp17a1 Gene Expression in Rat Ovarian Theca-Interstitial Cells. Israel Ortega, et al. Biol Reprod. 2012 Jan;86(1):20. PMC3313666, F7
Pathway figure: Outline of the mevalonate pathway
